Organism: Streptococcus gallolyticus UCN34
Source: RegPrecise 3
Regulator type: Transcription factor
Regulation mode: repressor
Size: 10 genes in 4 operons
Method: comparative genomics reconstruction; positions are relative to the first gene's start codon

Regulated operons:
Operon mgrA
  Site: TTAGAATTATTCTAA at -76 (score 5.8)
  mgrA (GALLO_0592): Non-specific DNA-binding protein / Iron-binding ferritin-like antioxidant protein / Ferroxidase (EC 1.16.3.1)
Operon fhuA-fhuD-fhuB-fhuG
  Sites: TTAGAACAATTTTAA at -180 (score 4.8); TTTGAATGATTCTAA at -158 (score 5.2)
  fhuA (GALLO_1771): Ferrichrome ABC transporter, ATP-binding protein
  fhuD (GALLO_1772): Ferrichrome ABC transporter, substrate-binding protein
  fhuB (GALLO_1773): Ferrichrome ABC transporter, permease protein 1
  fhuG (GALLO_1774): Ferrichrome ABC transporter, permease protein 2
Operon feoA-feoB
  Sites: TTATAATGATTCTAA at -167 (score 5.9); TTAGAACAATTCTAA at -135 (score 5)
  feoA (GALLO_0619): Ferrous iron transport protein A
  feoB (GALLO_0620): Ferrous iron transport protein B
Operon mntA-mntC-mntB
  Site: TTATATTAAATATAA at -66 (score 4.8)
  mntA (GALLO_2047): Manganese ABC transporter, substrate binding protein
  mntC (GALLO_2046): Manganese ABC transporter, ATP-binding protein
  mntB (GALLO_2045): Manganese ABC transporter, permease protein

Regulon: PerR regulon
Biological process: Iron homeostasis; Manganese homeostasis; Oxidative stress response
Effector: Iron ion, (Fe2+); Manganese ion, (Mn2+); Hydrogen peroxide
Regulator family: FUR
Regulator locus tag: GALLO_2105
Regulog: PerR - Streptococcaceae
